Atp5g1, ATP synthase, H+ transporting, mitochondrial Fo complex, subunit C1 (subunit 9) (Rattus norvegicus)
============================================================

Lipid-related gene in the LIPID MAPS Proteome Database (LMP012634). Gene ID 29754. UniProt Q06645.

Alternate names: ATP synthase F(0) complex subunit C1, mitochondrial; ATPase protein 9; ATPase subunit c; ATP synthase proteolipid P1; ATP synthase lipid-binding protein, mitochondrial; ATP synthase, H+ transporting, mitochondrial F0 complex, subunit c, isoform 1; ATP synthase, H+ transporting, mitochondrial F0 complex, subunit C1 (subunit 9); ATP synthase H+ transporting mitochondrial F0 complex subunit c (subunit 9) isoform 1; ATP synthase, H+ transporting, mitochondrial F0 complex, subunit c (subunit 9), isoform 1;
Map Location: 10q31
Summary: isoform of mitochondril ATP synthase subunit 9; increased expression occurs in response to ethanol consumption [RGD, Feb 2006]
Disease: Note=This protein is the major protein stored in the storage bodies of animals or humans affected with ceroid lipofuscinosis (Batten disease).
Function: Mitochondrial membrane ATP synthase (F(1)F(0) ATP synthase or Complex V) produces ATP from ADP in the presence of a proton gradient across the membrane which is generated by electron transport complexes of the respiratory chain. F-type ATPases consist of two structural domains, F(1) - containing the extramembraneous catalytic core and F(0) - containing the membrane proton channel, linked together by a central stalk and a peripheral stalk. During catalysis, ATP synthesis in the catalytic domain of F(1) is coupled via a rotary mechanism of the central stalk subunits to proton translocation. Part of the complex F(0) domain. A homomeric c-ring of probably 10 subunits is part of the complex rotary element.
Similarity: Belongs to the ATPase C chain family
Subcellular Location: Mitochondrion membrane; Multi-pass membrane protein.
Subunit: F-type ATPases have 2 components, CF(1) - the catalytic core - and CF(0) - the membrane proton channel. CF(1) has five subunits: alpha(3), beta(3), gamma(1), delta(1), epsilon(1). CF(0) has three main subunits: a, b and c. Component of an ATP synthase complex composed of ATP5F1, ATP5G1, ATP5E, ATP5H, ATP5I, ATP5J, ATP5J2, MT-ATP6, MT-ATP8, ATP5A1, ATP5B, ATP5D, ATP5C1, ATP5O, ATP5L, USMG5 and MP68
KEGG pathways: Alzheimer's disease; F-type ATPase, eukaryotes; Huntington's disease; Metabolic pathways; Oxidative phosphorylation; Parkinson's disease
Reactome pathways: Formation of ATP by chemiosmotic coupling; Metabolism; Metabolism of proteins; Mitochondrial protein import; Respiratory electron transport, ATP synthesis by chemiosmotic coupling, and heat production by uncoupling proteins.; The citric acid (TCA) cycle and respiratory electron transport
GO function: hydrogen ion transmembrane transporter activity (IEA); lipid binding (IEA)
GO process: ATP hydrolysis coupled proton transport (IEA); ATP metabolic process (IDA); ATP synthesis coupled proton transport (IEA); response to ethanol (IEP)
GO component: integral component of membrane (IEA); mitochondrial proton-transporting ATP synthase complex (IDA); mitochondrial proton-transporting ATP synthase complex, coupling factor F(o) (IDA); mitochondrion (NAS)
Domains: ATPase, F0 complex, subunit C; ATPase, F0 complex, subunit C, DCCD-binding site; V-ATPase proteolipid subunit C-like domain